References for The Inclusion Membrane Protein (IncA) Family (TC 9.B.159)
============================================================

Bui, D.C., L.M. Jorgenson, S.P. Ouellette, and E.A. Rucks. (2020). EUKARYOTIC SNARE VAMP3 DYNAMICALLY INTERACTS WITH MULTIPLE CHLAMYDIAL INCLUSION MEMBRANE PROTEINS. Infect. Immun. [Epub: Ahead of Print]
Cingolani, G., M. McCauley, A. Lobley, A.J. Bryer, J. Wesolowski, D.L. Greco, R.K. Lokareddy, E. Ronzone, J.R. Perilla, and F. Paumet. (2019). Structural basis for the homotypic fusion of chlamydial inclusions by the SNARE-like protein IncA. Nat Commun 10: 2747.
Gao, L., Y. Wang, Z. Hua, E. Liu, and L. Shen. (2018). Potency of Solithromycin against Fast- and Slow-Growing Chlamydial Organisms. Antimicrob. Agents Chemother. 62:.
Gauliard, E., S.P. Ouellette, K.J. Rueden, and D. Ladant. (2015). Characterization of interactions between inclusion membrane proteins from Chlamydia trachomatis. Front Cell Infect Microbiol 5: 13.
Lee, A., A. Vastermark, and M.H. Saier, Jr. (2014). Establishing homology between mitochondrial calcium uniporters, prokaryotic magnesium channels and chlamydial IncA proteins. Microbiology 160: 1679-1689.
Ronzone, E., J. Wesolowski, L.D. Bauler, A. Bhardwaj, T. Hackstadt, and F. Paumet. (2014). An α-helical core encodes the dual functions of the chlamydial protein IncA. J. Biol. Chem. 289: 33469-33480.